Ortholog: Simplexvirus envelope glycoprotein H
KEGG ortholog K19434
Symbol: gH, UL22

[Pathways]
Virion - Herpesvirus (map03266)
Herpes simplex virus 1 infection (map05168)

[Functional classification]
KEGG Orthology (KO) > Brite Hierarchies > Viral protein families > Viral proteins
KEGG Orthology (KO) > Brite Hierarchies > Viral protein families > Viral fusion proteins
Viral proteins > dsDNA viruses > Human herpes simplex virus 1/2
Viral fusion proteins > Class III fusion proteins > Herpesviridae
Virus entry [br03220.html] > Viral entry protein - human receptor protein interactions

[References]
Farnsworth A et al. Herpes simplex virus glycoproteins gB and gH function in fusion between the virion envelope and the outer nuclear membrane. Proc Natl Acad Sci U S A 104:10187-92 (2007) doi:10.1073/pnas.0703790104
